References for The Lipid-translocating Exporter (LTE) Family (TC 9.A.26)
============================================================

Andre Goffeau, personal communication.
Johnson, S.S., P.K. Hanson, R. Manoharlal, S.E. Brice, L.A. Cowart, and W.S. Moye-Rowley. (2010). Regulation of yeast nutrient permease endocytosis by ATP-binding cassette transporters and a seven-transmembrane protein, RSB1. J. Biol. Chem. 285: 35792-35802.
Kalliampakou, K.I., E.D. Kouri, H. Boleti, O. Pavli, L. Maurousset, M.K. Udvardi, P. Katinakis, R. Lemoine, and E. Flemetakis. (2011). Cloning and functional characterization of LjPLT4, a plasma membrane xylitol H+- symporter from Lotus japonicus. Mol. Membr. Biol. 28: 1-13.
Protchenko, O., M. Shakoury-Elizeh, P. Keane, J. Storey, R. Androphy, and C.C. Philpott. (2008). Role of PUG1 in inducible porphyrin and heme transport in Saccharomyces cerevisiae. Eukaryot. Cell. 7: 859-871.
Zhang, S.Q., Q. Miao, L.P. Li, L.L. Zhang, L. Yan, Y. Jia, Y.B. Cao, and Y.Y. Jiang. (2015). Mutation of G234 amino acid residue in candida albicans drug-resistance-related protein Rta2p is associated with fluconazole resistance and dihydrosphingosine transport. Virulence 6: 599-607.